triphenyltin
Ovis aries, Comparative Toxicogenomics Database, MeSH C030665

Interactions in context:
- 2,4,6-trimethyl-N-((3'-(methylsulfonyl)-4-biphenylyl)methyl)-N-((5-(trifluoromethyl)-2-furanyl)methyl)benzenesulfonamide inhibits the reaction [[triphenyltin chloride results in increased abundance of triphenyltin] which results in increased expression of ABCA1 mRNA] (PMID 35998708)
- 2,4,6-trimethyl-N-((3'-(methylsulfonyl)-4-biphenylyl)methyl)-N-((5-(trifluoromethyl)-2-furanyl)methyl)benzenesulfonamide inhibits the reaction [[triphenyltin chloride results in increased abundance of triphenyltin] which results in increased expression of ABCA1 protein] (PMID 35998708)
- diazepinylbenzoic acid inhibits the reaction [[triphenyltin chloride results in increased abundance of triphenyltin] which results in increased expression of ABCA1 mRNA] (PMID 35998708)
- diazepinylbenzoic acid inhibits the reaction [[triphenyltin chloride results in increased abundance of triphenyltin] which results in increased expression of ABCA1 protein] (PMID 35998708)
- NR1H2 protein affects the reaction [[triphenyltin chloride results in increased abundance of triphenyltin] which results in increased expression of ABCA1 mRNA] (PMID 35998708)
- RXRB protein affects the reaction [[triphenyltin chloride results in increased abundance of triphenyltin] which results in increased expression of ABCA1 mRNA] (PMID 35998708)
- [tributyltin co-treated with [triphenyltin chloride results in increased abundance of triphenyltin]] results in increased expression of ABCA1 protein (PMID 35998708)
- [triphenyltin chloride results in increased abundance of triphenyltin] which results in increased expression of ABCA1 mRNA (PMID 35998708)
- [triphenyltin chloride results in increased abundance of triphenyltin] which results in increased expression of ABCA1 protein (PMID 35998708)
- [triphenyltin chloride results in increased abundance of triphenyltin] which results in increased expression of SREBF1 mRNA (PMID 35998708)
- 2,4,6-trimethyl-N-((3'-(methylsulfonyl)-4-biphenylyl)methyl)-N-((5-(trifluoromethyl)-2-furanyl)methyl)benzenesulfonamide inhibits the reaction [[triphenyltin chloride results in increased abundance of triphenyltin] which results in increased expression of STAR mRNA] (PMID 35998708)
- diazepinylbenzoic acid inhibits the reaction [[triphenyltin chloride results in increased abundance of triphenyltin] which results in increased expression of STAR mRNA] (PMID 35998708)
- [tributyltin co-treated with [triphenyltin chloride results in increased abundance of triphenyltin]] results in increased expression of STAR protein (PMID 35998708)
- [triphenyltin chloride results in increased abundance of triphenyltin] which results in increased expression of STAR mRNA (PMID 35998708)

Effects on cell and tissue processes:
- [triphenyltin co-treated with LHB protein] results in increased lipid droplet formation, in Ovary, Theca Cells (PMID 38630605)
- [triphenyltin chloride results in increased abundance of triphenyltin] which affects progesterone metabolic process, in Theca Cells, Cells, Cultured (PMID 35998708)
- [[triphenyltin chloride results in increased abundance of triphenyltin] which affects progesterone metabolic process] which results in increased abundance of Progesterone, in Theca Cells, Cells, Cultured (PMID 35998708)
